Category: Radical S-adenosylmethionine domain containing
Organism: Homo sapiens
Source: HGNC, mainclass

Members (9):
- CDK5RAP1, CDKAL1, ELP3, LIAS, MOCS1, RSAD1, RSAD2, TYW1, TYW1B